EC 3.4.22.2: papain (BRENDA) (part 3 of 7)
Reaction: Hydrolysis of proteins with broad specificity for peptide bonds, but preference for an amino acid bearing a large hydrophobic side chain at the P2 position. Does not accept Val in P1'

Substrates and products (continued):
- Phe-Arg-4-methylcoumaryl-7-amide + H2O -> ?; Carica papaya [Franco 2002]
- phthalyl-Phe-Leu-p-nitroanilide + H2O -> phthalyl-Phe-Leu + 4-nitroaniline; Carica papaya [Theodorou 2001]
- rabbit IgG + H2O -> ?; Carica papaya [Chalabi 2014]
- sarcoendoplasmic reticulum Ca2+-ATPase 1 + H2O -> ?; Carica papaya [Hatori 2007]
- sheep IgG + H2O -> ?; Carica papaya [Chalabi 2014]
- succinyl-Phe-Leu-4-methylcoumaryl-7-amide + H2O -> ?; Carica papaya [Theodorou 2001]
- succinyl-Phe-Leu-4-nitroanilide + H2O -> succinyl-Phe-Leu + 4-nitroaniline; Carica papaya [Theodorou 2007]
- succinyl-Phe-Leu-p-nitroanilide + H2O -> ?; Carica papaya [Theodorou 2001]
- succinyl-Phe-Leu-p-nitrophenol + H2O -> ?; Carica papaya [Theodorou 2001]
- the enzyme may play a protective role guarding the plant against attack by pests such as insects and fungi; products: (not stated); Carica papaya [Menard 1998]
- ubiquitin-7-amido-4-trifluoromethylcoumarin + H2O -> ?; Alphacoronavirus [Chou 2012]
- Z-Phe-Arg-4-nitroanilide + H2O -> Z-Phe-Arg + 4-nitroaniline; Carica papaya [Bratkovic 2005]

Metals and ions:
- Ca2+ (1 mM, enzymatic activity increases to a maximum of 18%); Carica papaya [Kaul 2002]
- Mg2+ (1 mM, enzymatic activity increases to a maximum of 24%); Carica papaya [Kaul 2002]
- Na+; Carica papaya [Kim 2012]

Activators (+):
- alkylation of a cysteine residue in papain with a pyridoxamine results in a semi-synthetic enzyme papain-PX that has no detectable protease activity but has the ability to catalyze enantioselective reductive amination of alpha-keto acids such as alpha-ketoglutarate and pyruvate. Papain-PX reductively aminates the alkyl side chain of functionalized alpha-keto acids to give the respective alpha-amino acids with enantioselectivities greater than 70%; Carica papaya [Chen 2009a]
- loosely packed papain prosegment displays inhibitory activity but can also function as activator for the mature enzyme, overview; Carica papaya [Gutierrez-Gonzalez 2006]
- 2-mercaptopropionic acid (required, complete activation at 0.05 N when the enzyme concentration is 0.49 mM); Carica papaya [Carty 1964]
- Cys (activates); Carica papaya [Glazer 1971, Chiou 1986, Skelton 1968a]
- cysteine (the requirement for reducing conditions during the activation process is investigated with 20 mM DTT or 20 mM cysteine, propapain does not convert to papain even after prolonged incubation with DTT, whereas in presence of 20 mM cysteine, the activation occurs between 30 and 40 min at 50°C); Carica papaya [Choudhury 2009]
- EDTA (required for maximal activity); Carica papaya [Glazer 1971]
- glutathione; Carica papaya [Skelton 1968a]
- Hg2+ (papain activity increases to a maximum of 111.03% (non-competitive type activation) at a concentration of 0.000001x01mol/l Hg2+, but is almost completely deactivated at concentrations above 0.0001 mol/lx01Hg2+. The inhibition of Hg2+ on papain is a competitive and uncompetitive mixed type inhibition); Carica papaya [Liu 2015]
- Reducing agents (e.g. 2,3-dimercaptopropanol, activates); Carica papaya [Glazer 1971]
- Sodium borohydride (activates); Carica papaya [Glazer 1971]
- thiol compounds (activate); Carica papaya [Glazer 1971]

Inhibitors (-):
- dipeptide vinyl sultams, synthesized via the Wittig-Horner reaction, show poor or no inhibition of papain in contrast to falcipain-2 of Plasmodium falciparum, interaction analysis, overview; Carica papaya [Valente 2006]
- immobilization of papain by covalent attachment on Sepharose 6B activated by using cyanogen bromide brings about resistance against the inhibitory effects of various bivalent metal ions with respect to papain; Carica papaya [Homaei 2015]
- loosely packed papain prosegment displays inhibitory activity but can also function as activator for the mature enzyme, overview; Carica papaya [Gutierrez-Gonzalez 2006]
- no inhibition by synthetic cyclic peptide CTSPRLHPCGGGS-NH2, interaction anaylsis of enzyme with diverse synthetic peptides in a phage display assay, overview; Carica papaya [Bratkovic 2005]
- not inhibited by barley cystatin protease inhibitor-4 (Q86P), barley cystatin protease inhibitor-4 (N-term-DELTAA142 (Q86P)), barley cystatin protease inhibitor-4 (N-term-DELTAL150 (Q86P)), barley cystatin protease inhibitor-4 (DELTAT143-C-term), barley cystatin protease inhibitor-4 (DELTAT143-C-term (N177K)), barley cystatin protease inhibitor-4 (DELTAG151-C-term), and barley cystatin protease inhibitor-4 (DELTAG151-C-term (N177K)); Carica papaya [Martinez 2007]
- several buffers decrease the activity of the n-propanol dehydrated, immobilized enzyme in low-water tert-butanol medium, overview; Carica papaya [Theppakorn 2004]
- (2-[(S,R)-2-oxo-4-phenylazetidin-1-yl]acetyl)-L-phenylalanine methyl ester (weak inhibitor, irreversible); Carica papaya [Achilles 2000a]
- (2-[(S,R)-2-oxo-4-phenylazetidin-1-yl]acetyl)-L-Val benzyl ester (weak inhibitor, irreversible); Carica papaya [Achilles 2000a]
- (eta5-C5H5)Fe(CO)3 eta1-N-succinimidato (metallocarbonyl complex, reversible inhibitor); Carica papaya [Rudolf 2009]
- (eta5-C5H5)Mo(CO)3 eta1-N-succinimidato (metallocarbonyl complex, reversible inhibitor); Carica papaya [Rudolf 2009]
- (eta5-C5H5)W(CO)3 eta1-N-succinimidato (metallocarbonyl complex, reversible inhibitor); Carica papaya [Rudolf 2009]
- (S)-1-[(S)-N-(tert-butyloxycarbonyl)alanyl]-4-oxoazetidine-2-carboxylic acid (weak, irreversible inactivation); Carica papaya [Achilles 2000b]
- (S,R)-1-[(S)-N-(tert-butyloxycarbonyl)alanyl]-4-phenylazetidin-2-one (weak inhibitor, irreversible); Carica papaya [Achilles 2000a]
- 1,1-dicyano-2-(4,5-dimethoxy-2-nitrophenyl)-ethene (irreversible, photosensitive inhibitor); Carica papaya [Golan 2000]
- 1,3-Dibromoacetone; Carica papaya [Glazer 1971]
- 1-(4,5-dimethoxy-2-nitrophenyl)-2-nitroethene (irreversible, photosensitive inhibitor); Carica papaya [Golan 2000]
- 2-Pentanone (noncompetitive); Carica papaya [Fink 1969]
- acetyl-Phe-Gly-S-nitrosopenicillamine (inactivation of papain by S-nitrosothiols is due to a direct attack of the highly reactive thiolate Cys25 in the enzyme active site on the sulfur of S-nitrosothiols to form a mixed disulfide between the inactivator and papain); Carica papaya [Xian 2000]
- antipain; Carica papaya [Saito 1987]
- ascorbic acid (strong); Carica papaya [Skelton 1968c]
- Ba2+ (5 mM, 24% loss of activity (soluble enzyme), 9% loss of activity (enzyme immobilized by covalent attachment on Sepharose 6B activated by using cyanogen bromide)); Carica papaya [Homaei 2015]
- Ba2+ (residual activity in the presence of 20 mM: 13% free papain, 38% immobilized papain); Carica papaya [Homaei 2014]
- barley cystatin protease inhibitor (inhibited by various cystatin vatiants, HvCPI-1, HvCPI-2, HvCPI-3, HvCPI-4, HvCPI-5, HvCPI-6); Carica papaya [Martinez 2007]
- benzoylarginine competitive; Carica papaya [Sluyterman 1964a]
- benzoylglycine competitive; Carica papaya [Sluyterman 1964a]
- benzyl-(S)-1-[(S)-N-(tert-butyloxycarbonyl)alanyl]-4-oxoazetidine-2-carboxylate (weak, irreversible inactivation); Carica papaya [Achilles 2000b]
- benzyl-(S)-2-(benzyloxycarbonyl)azetidin-1-acetate (weak, irreversible inactivation); Carica papaya [Achilles 2000b]
- benzyloxycarbonyl-Arg-Leu-Val-Gly-CHN2; Carica papaya [Kozak 1997]
- benzyloxycarbonyl-Phe-Ala-glyoxal (competitive, 13C-NMR study of the inhibition); Carica papaya [Lowther 2002]
- Bromoacetic acid; Carica papaya [Glazer 1971]
- Ca2+ (5 mM, 22% loss of activity (soluble enzyme), 6% loss of activity (enzyme immobilized by covalent attachment on Sepharose 6B activated by using cyanogen bromide)); Carica papaya [Homaei 2015]
- Ca2+ (residual activity in the presence of 20 mM: 10% free papain, 48% immobilized papain); Carica papaya [Homaei 2014]
- carbobenzyloxy-leucinyl-leucinyl-leucinal; Carica papaya [Shokhen 2011]
- chagasin; Carica papaya [Alphey 2006]
- chagasin (protease inhibitor, inhibits all C1 family proteases); Carica papaya [Redzynia 2009]
- chitosan (the Haldane kinetic model adequately describes the dynamic behavior of the chitosan enzymolysis by papain. When the initial chitosan concentration is above 8.0 g/l, the papain is overloaded and exhibits significant inhibition); Carica papaya [Pan 2016]
- Chloroacetate; Carica papaya [Lowe 1976]
- CNWAAGYNCGGGS-NH2 (synthetic cyclic peptide, cyclization through intramolecular disulfide bonding); Carica papaya [Bratkovic 2005]
- CNWTLGGYKCGGGS-NH2 (synthetic cyclic peptide, cyclization through intramolecular disulfide bonding); Carica papaya [Bratkovic 2005]
- Co2+ (5 mM, 46% loss of activity (soluble enzyme), 30% loss of activity (enzyme immobilized by covalent attachment on Sepharose 6B activated by using cyanogen bromide)); Carica papaya [Homaei 2015]
- CpPRI (pathogenesis-related class 10 protein with noncompetitive papain inhibitory activity, purified from Crotalaria pallida roots. CpPRI is made up of a single polypeptide chain with a Mr of 15 kDa); Carica papaya [Andrade 2010]
- Cu2+ (residual activity in the presence of 20 mM: 0% free papain, 20% immobilized papain); Carica papaya [Homaei 2014]
- CWEWGGWHCGGSS-OH (synthetic cyclic peptide, cyclization through intramolecular disulfide bonding); Carica papaya [Bratkovic 2005]
- CWSMMGFQCGGGS-NH2 (weak inhibition, synthetic cyclic peptide, cyclization through intramolecular disulfide bonding); Carica papaya [Bratkovic 2005]
- cystatin; Carica papaya [Shabab 2008]
- cystatin B; Carica papaya [Redzynia 2009]
- cystatin SN; Carica papaya [Tseng 2000]
- cystatin SN variant G12A/G13A; Carica papaya [Tseng 2000]
- cystatin SN variant P106G/W107G; Carica papaya [Tseng 2000]
- cystatin SN variant Y56G/T57G/V58G; Carica papaya [Tseng 2000]
- DFP; Carica papaya [Glazer 1971]
- diethyldisulfide-beta,beta'-dicarboxylic acid; Carica papaya [Carty 1964]
- dimethyl sulfoxide (the number of active sites of papain decreases with increasing concentration of dimethyl sulfoxide whereas the incubation time, in a buffer containing 3% dimethyl sulfoxide does not affect the number of active sites. A rapid decrease of the initial reaction rate, by up to 30%, is observed between 1 and 2% dimethyl sulfoxide); Carica papaya [Szabelski 2001b]
- dimethylformamide (number of papain active sites decreases with increase of inhibitor concentration); Carica papaya [Szabelski 2001a]
- E-64; Carica papaya [Matsumoto 1994]
- E64 (0.025 mg/ml, 65% inhibition); Carica papaya [Franco 2002]
- E64 (strong irreversible inhibition in vivo); Carica papaya [Konno 2004]
- endopin 2 (highly effective inhibition, cross-class inhibition of papain and elastase. Localization of endopin 2 to regulated secretory vesicles of neuroendocrine chromaffin cells); Carica papaya [Hwang 2002]
- ethanol (activity decreases with increasing ethanol content, up to 15% ethanol papain from papaya latex is less sensitive to ethanol); Carica papaya [Esti 2013]
- ethyl-(RS)-2-(2-oxo-4-phenylazetidin-1-yl)acetate (weak inhibitor, irreversible); Carica papaya [Achilles 2000a]
- Fe2+ (5 mM, 44% loss of activity (soluble enzyme), 32% loss of activity (enzyme immobilized by covalent attachment on Sepharose 6B activated by using cyanogen bromide)); Carica papaya [Homaei 2015]
- glucose-2S-nitroso-N-acetyl-penicillamine (inactivation of papain by S-nitrosothiols is due to a direct attack of the highly reactive thiolate Cys25 in the enzyme active site on the sulfur of S-nitrosothiols to form a mixed disulfide between the inactivator and papain); Carica papaya [Xian 2000]
- GNWTLGGYKGG (weak inhibition, synthetic cyclic peptide, cyclization head-to-tail); Carica papaya [Bratkovic 2005]
- Hg2+ (papain activity increases to a maximum of 111.03% (non-competitive type activation) at a concentration of 0.000001x01mol/l Hg2+, but is almost completely deactivated at concentrations above 0.0001 mol/lx01Hg2+. The inhibition of Hg2+ on papain is a competitive and uncompetitive mixed type inhibition); Carica papaya [Liu 2015]
- HgCl2; Carica papaya [Blumberg 1970]
- inhibitor of cysteine protease; Carica papaya [Alphey 2006]
- iodoacetamide; Carica papaya [Glazer 1971]
- iodoacetic acid; Carica papaya [Glazer 1971, Lowe 1976]
- kininogen2 from bovine, rat or human; Carica papaya [Sueyoshi 1985]
- Kunitz type trypsin inhibitor (i.e. PTPKI, SwissProt: P32722 (alpha chain), P32773 (beta-chain), a small Kunitz trypsin inhibitor from Prosopis juliflora, 0.025 mg/ml, 98.3% inhibition, overlapping binding sites for trypsin and papain); Carica papaya [Franco 2002]
- L-Ala-L-Phe-aminoacetonitrile; Carica papaya [Lowe 1976]
- leupeptin; Carica papaya [Saito 1987]
- methanol (number of papain active sites decreases with increase of inhibitor concentration); Carica papaya [Szabelski 2001a]
- methyl methanethiosulfonate; Carica papaya [Hu 2012]
- Mg2+ (5 mM, 19% loss of activity (soluble enzyme), 4% loss of activity (enzyme immobilized by covalent attachment on Sepharose 6B activated by using cyanogen bromide)); Carica papaya [Homaei 2015]
- Mg2+ (residual activity in the presence of 20 mM: 20% free papain, 57% immobilized papain); Carica papaya [Homaei 2014]
- Mn2+ (5 mM, 44% loss of activity (soluble enzyme), 31% loss of activity (enzyme immobilized by covalent attachment on Sepharose 6B activated by using cyanogen bromide)); Carica papaya [Homaei 2015]
- Mn2+ (residual activity in the presence of 20 mM: 0% free papain, 18% immobilized papain); Carica papaya [Homaei 2014]
- N-[N-(L-3-trans-carboxyoxirane-2-carbonyl)-L-leucyl]-isoamylamide; Carica papaya [Yamamoto 1990, Matsumoto 1994]
- N-benzyloxycarbonyl-L-Phe-L-Ala chloromethyl ketone; Carica papaya [Lowe 1976]
- N-methylcyrhetrene-pyrrole-2,5-dione; Carica papaya [Haquette 2007]
- N-methylferrocene-pyrrole-2,5-dione; Carica papaya [Haquette 2007]
- N-methylruthenocene-pyrrole-2,5-dione; Carica papaya [Haquette 2007]
- Ni2+ (residual activity in the presence of 20 mM: 0% free papain, 16% immobilized papain); Carica papaya [Homaei 2014]
- oryzacastatin (and fragments. The NH2-terminal 21 rsidues including Gly5 and the COOH-terminal 11 residues of the inhibitor are not essential for inhibition); Carica papaya [Abe 1988]
- p-CH3-C6H4(SO2)-NH-CH2-CO-CH2Cl; Carica papaya [Glazer 1971]
- papain inhibitors (A1, A2, A3, B2 and C from seeds of Vigna unguiculata subsp. cylindrica); Carica papaya [Vartak 1980]
- PdKl-3.1 (peptide inhibitor purified from seed of Pithecellobium dumosum tree, stable over a wide range of pH and temperature. Inhibitory to trypsin, moderately inhibitory to papain); Carica papaya [Oliveira 2009]
- PdKl-3.2 (peptide inhibitor purified from seed of Pithecellobium dumosum tree, stable over a wide range of pH and temperature. Inhibitory to trypsin, moderately inhibitory to papain); Carica papaya [Oliveira 2009]
- S-nitroso-N-acetyl-DL-penicillamine (inactivation of papain by S-nitrosothiols is due to a direct attack of the highly reactive thiolate Cys25 in the enzyme active site on the sulfur of S-nitrosothiols to form a mixed disulfide between the inactivator and papain); Carica papaya [Xian 2000]
- S-nitrosocaptopril (inactivation of papain by S-nitrosothiols is due to a direct attack of the highly reactive thiolate Cys25 in the enzyme active site on the sulfur of S-nitrosothiols to form a mixed disulfide between the inactivator and papain); Carica papaya [Xian 2000]
- S-nitrosoglutathione (inactivation of papain by S-nitrosothiols is due to a direct attack of the highly reactive thiolate Cys25 in the enzyme active site on the sulfur of S-nitrosothiols to form a mixed disulfide between the inactivator and papain); Carica papaya [Xian 2000]
- staccopin P1; Carica papaya [Saito 1987]
- staccopin P2; Carica papaya [Saito 1987]
- strepin P-1; Carica papaya [Saito 1987]
- succinyl-Ala-Val-Val-Ala-Ala-p-nitroanilide; Carica papaya [Yamamoto 1992]
- succinyl-Gln-Val-Val-Ala-Ala methyl ester; Carica papaya [Yamamoto 1992]
- succinyl-Gln-Val-Val-Ala-Ala-p-nitroanilide; Carica papaya [Yamamoto 1992]
- succinyl-Gln-Val-Val-Ala-p-nitroanilide; Carica papaya [Yamamoto 1992]
- succinyl-Gln-Val-Val-p-nitroanilide (weak inhibition); Carica papaya [Yamamoto 1992]
- tarocystatin (the N-terminal cystatin domain (residues 1-98) of tarocystatin has inhibitory ability against papain); Carica papaya [Chu 2011]
- Urea (the reversible unfolding/refolding process of the PLpro in the presence of urea is investigated. The zinc-binding domain of the enzyme starts to unfold at urea concentration below 0.35 M and reaches a first plateau at 1-3.5 M. At this stage, the palm and thumb core domains remain well folded but totally inactive); Alphacoronavirus [Chou 2012]
- Zn2+ (5 mM, 51% loss of activity (soluble enzyme), 45% loss of activity (enzyme immobilized by covalent attachment on Sepharose 6B activated by using cyanogen bromide)); Carica papaya [Homaei 2015]
- Zn2+ (residual activity in the presence of 20 mM: 0% free papain, 16% immobilized papain); Carica papaya [Homaei 2014]

Ki:
- inhibition constants for various barley cystatin protease inhibitor variants; Carica papaya [Martinez 2007]
- 0.00000001 mM for cystatin SN (below); Carica papaya [Tseng 2000]
- 0.00000001 mM for cystatin SN variant G12A/G13A (below); Carica papaya [Tseng 2000]
- 0.00000001 mM for cystatin SN variant P106G/W107G (below); Carica papaya [Tseng 2000]
- 0.000000036 mM for chagasin (inactivation of papain is very fast, rate constant for inactivation is 1500 mM/s); Carica papaya [Redzynia 2009]
- 0.0000018 mM for CpPRI (pH 7.5, 37°C); Carica papaya [Andrade 2010]
- 0.0000019 mM for papain prosegment (recombinant prosegment, pH 7.0, 20°C, inhibition kinetics); Carica papaya [Gutierrez-Gonzalez 2006]
- 0.0000033 mM for benzyloxycarbonyl-Phe-Ala-glyoxal (pH 7.03, 25°C); Carica papaya [Lowther 2002]
- 0.000057 mM for cystatin variant Y56G/T57G/V58G; Carica papaya [Tseng 2000]
- 0.0063 mM for CNWAAGYNCGGGS-NH2 (pH 6.8, 37°C); Carica papaya [Bratkovic 2005]
- 0.0071 mM for CWEWGGWHCGGSS-OH (pH 6.8, 37°C); Carica papaya [Bratkovic 2005]
- 0.0286 mM for CNWTLGGYKCGGGS-NH2 (pH 6.8, 37°C); Carica papaya [Bratkovic 2005]
- 0.096 mM for acetyl-Phe-Gly-S-nitrosopenicillamine (pH 6.2, 25°C); Carica papaya [Xian 2000]
- 0.305 mM for S-nitrosoglutathione (pH 6.2, 25°C); Carica papaya [Xian 2000]
- 0.356 mM for S-nitroso-N-acetyl-DL-penicillamine (pH 6.2, 25°C); Carica papaya [Xian 2000]
- 0.449 mM for S-nitrosocaptopril (pH 6.2, 25°C); Carica papaya [Xian 2000]
- 0.618 mM for D-glucose-2S-nitroso-N-acetyl-penicillamine (pH 6.2, 25°C); Carica papaya [Xian 2000]

IC50:
- 0.28 mM for (eta5-C5H5)Mo(CO)3 eta1-N-succinimidato (pH 6.5, temperature not specified in the publication); Carica papaya [Rudolf 2009]
- 0.48 mM for (eta5-C5H5)W(CO)3 eta1-N-succinimidato (pH 6.5, temperature not specified in the publication); Carica papaya [Rudolf 2009]
- 1.7 mM for (eta5-C5H5)Fe(CO)3 eta1-N-succinimidato (pH 6.5, temperature not specified in the publication); Carica papaya [Rudolf 2009]

KM:
- KM value for human IgG with the immobilized enzyme is 0.55 mg/ml, the Km-value for the free enzyme is 1.08 mg/ml; Carica papaya [Luo 2002]
- Km (casein) for immobilized papain is lower than for free papain; Carica papaya [Alpay 2015]
- kinetics and thermodynamics of soluble and immobilized enzyme at pH 7.0 and 40°C, overview; Carica papaya [Lei 2004]
- kinetics, stopped-flow method using interaction of the enzyme with seven different 2-pyridyl disulfide reactivity probes, overview; Carica papaya [Gul 2006]
- thermodynamics of the thermal unfolding of the recombinant prosegment, overview, pH-jump kinetics of the prosegment, overview; Carica papaya [Gutierrez-Gonzalez 2006]
- 0.0000082 mM for casein (native enzyme); Carica papaya [Sangeetha 2006]
- 0.00057 mM for casein (papain immobilized on sepharose 6B in presence of 200 mM cysteine, pH 7.5, 22°C); Carica papaya [Homaei 2010]
- 0.00061 mM for casein (pH 9, 20°C, free papain); Carica papaya [Homaei 2014]
- 0.00062 mM for casein (free papain, pH 7.5, 22°C); Carica papaya [Homaei 2010]
- 0.00062 mM for casein (soluble enzyme, pH 7.5, 23°C); Carica papaya [Homaei 2015]
- 0.00066 mM for casein (pH 9, 20°C, immobilized papain); Carica papaya [Homaei 2014]
- 0.00079 mM for casein (enzyme immobilized by covalent attachment on Sepharose 6B activated by using cyanogen bromide, pH 7.5, 23°C); Carica papaya [Homaei 2015]
- 0.00079 mM for casein (papain immobilized on sepharose 6B, pH 7.5, 22°C); Carica papaya [Homaei 2010]
- 0.00212 mM for N-alpha-benzyloxycarbonyl-L-lysine 4-nitrophenyl ester (pH 6.5, 27°C, Vmax: 2.14 miroM/sec); Carica papaya [Chalabi 2014]
- 0.00385 mM for Dabcyl-Lys-Phe-Gly-Gly-Ala-Ala-Edans (pH 6.8, 40°C, in presence of 1% methanol); Carica papaya [Szabelski 2001a]
- 0.005 mM for Dabcyl-Lys-Phe-Gly-Gly-Ala-Ala-Edans (pH 6.8, 40°C); Carica papaya [Szabelski 2001b]
- 0.0063 mM for casein (soluble enzyme, pH 7.5, 23°C); Carica papaya [Homaei 2017]
- 0.0065 mM for casein (enzyme immobilized on multi-walled carbon nanotubes, pH 7.5, 23°C); Carica papaya [Homaei 2017]
- 0.00691 mM for N,N-diBoc-dityrosine-(isoniazid)2 (pH 6.2, 25°C); Carica papaya [Kim 2012]
- 0.008 mM for N-benzyloxycarbonyl-Gly p-nitrophenyl ester; Carica papaya [Glazer 1971]
- 0.01243 mM for Dabcyl-Lys-Phe-Gly-Gly-Ala-Ala-Edans (pH 6.8, 40°C, in presence of 5% methanol); Carica papaya [Szabelski 2001a]
- 0.02075 mM for Dabcyl-Lys-Phe-Gly-Gly-Ala-Ala-Edans (pH 6.8, 40°C, in presence of 0.6% dimethylformamide); Carica papaya [Szabelski 2001a]
- 0.027 mM for methyl red-Abu-Ser-Ala-Pro-Val-Lys-Ala-Lys(N6-(5-carboxyfluorescein))-NH2 (at pH 6.2, in 10 mM sodium acetate, 0.1 mM EDTA and 1 mM cysteine); Carica papaya [Diaz-Mochon 2009]
- 0.027 mM for methyl red-Abu-Ser-Ala-Pro-Val-Lys-Ala-Lys(N6-(5-carboxyfluorescein))-NH2 (pH 6.2); Carica papaya [Diaz-Mochon 2009]
- 0.048 mM for alpha-benzoyl-L-argininamide (with Cys as activator); Carica papaya [Skelton 1968a]
- 0.0519 mM for Nalpha-benzoyl-L-Arg ethyl ester; Carica papaya [Kilara 1977]
- 0.06 mM for carboxybenzoyl-Phe-Arg-7-(4-methyl)coumarylamide (100 mM sodium phosphate buffer, pH 6.0, containing 1 mM dithiothreitol and 1 mM EDTA); Carica papaya [Redzynia 2009]
- 0.0681 mM for Nalpha-benzoyl-L-Arg ethyl ester; Carica papaya [Kilara 1977]
- 0.089 mM for benzyloxycarbonyl-Phe-Arg 4-methylcoumarin-7-amide; Carica papaya [Khouri 1991]
- 0.1015 mM for methyl red-Abu-Ser-Ala-Pro-Val-Lys-Ala-Lys(N6-(5-carboxyfluorescein))-NH2 (at pH 7.4, in 100 mM phosphate-buffered saline); Carica papaya [Diaz-Mochon 2009]
- 0.1015 mM for methyl red-Abu-Ser-Ala-Pro-Val-Lys-Ala-Lys(N6-(5-carboxyfluorescein))-NH2 (pH 7.4); Carica papaya [Diaz-Mochon 2009]
- 0.11 mM for N-(beta-phenylpropionyl)Gly methyl thiono ester; Carica papaya [Storer 1985]
- 0.119 mM for methyl red-Abu-Ala-Pro-Val-Lys-Lys(N5-(5-carboxyfluorescein))-NH2 (at pH 6.2, in 10 mM sodium acetate, 0.1 mM EDTA and 1 mM cysteine); Carica papaya [Diaz-Mochon 2009]
- 0.119 mM for methyl red-Abu-Ala-Pro-Val-Lys-Lys(N5-(5-carboxyfluorescein))-NH2 (pH 6.2); Carica papaya [Diaz-Mochon 2009]
- 0.191 mM for benzyloxycarbonyl-Phe-Arg 4-methylcoumarin-7-amide (mutant enzyme V133A/S205E); Carica papaya [Khouri 1991]

References:
[Vartak 1980] Vartak, H.G.; Rele, M.V.; Jagannathan, V. Proteinase inhibitors from Vigna unguiculata subsp. cylindrica. III. Properties and kinetics of inhibitors of papain, subtilisin, and trypsin (1980), Arch. Biochem. Biophys., 204, 134-140.
[Glazer 1971] Glazer, A.N.; Smith, E.L. Papain and other plant sulfhydryl proteolytic enzymes (1971), The Enzymes, 3rd Ed. (Boyer, P. D. , ed. ), 3, 501-546.
[Saito 1987] Saito, M.; Kawaguchi, N.; Hashimoto, M.; Kodama, T.; Higuchi, N.; Tanaka, T.; Nomoto, K.; Murachi, T. Purification and structure of novel cysteine proteinase inhibitors, staccopins P1 and P2, from Staphylococcus tanabeensis (1987), Agric. Biol. Chem., 51, 861-868.
[Abe 1988] Abe, K.; Emori, Y.; Kondo, H.; Arai, S.; Suzuki, K. The NH2-terminal 21 amino acid residues are not essential for the papain-inhibitory activity of oryzacystatin, a member of the cystatin superfamily. Expression of oryzacystatin cDNA and its truncated fragments in Escherichia coli (1988), J. Biol. Chem., 263, 7655-7659.
[Chiou 1986] Chiou, R.Y.Y.; Beuchat, L.R. Characteristics and application of immobilized papain in a continuous-flow reactor (1986), Biotechnol. Appl. Biochem., 8, 529-536.
[Storer 1985] Storer, A.; Carey, P.R. Comparison of the kinetics and mechanism of the papain-catalyzed hydrolysis of esters and thiono esters (1985), Biochemistry, 24, 6808-6818.
[Kilara 1977] Kilara, A.; Shahani, K.M.; Wagner, F.W. Preparation and properties of immobilized papain and lipase (1977), Biotechnol. Bioeng., 14, 1703-1714.
[Skelton 1968a] Skelton, G.S. Papaya proteinases. III. Effect of activators on the hydrolysis of benzoyl argininamide (1968), Enzymologia, 35, 279-282.
[Sueyoshi 1985] Sueyoshi, T.; Enjyoji, K.; Shimada, T.; Kato, H.; Iwanaga, S.; Bando, Y.; Kominami, E.; Katunuma, N. A new function of kininogens as thiol-proteinase inhibitors: inhibition of papain and cathepsins B, H and L by bovine, rat and human plasma kininogens (1985), FEBS Lett., 182, 193-195.
[Lowe 1976] Lowe, G. The cysteine proteinases (1976), Tetrahedron, 32, 291-302.
[Blumberg 1970] Blumberg, S.; Schechter, I.; Berger, A. The purification of papain by affinity chromatography (1970), Eur. J. Biochem., 15, 97-102.
[Fink 1969] Fink, A.L.; Bender, M.L. Binding sites for substrate leaving groups and added nucleophiles in papain-catalyzed hydrolyses (1969), Biochemistry, 8, 5109-5118.
[Menard 1998] Menard, R.; Storer, A.C. Papain (1998), Handbook of proteolytic enzymes (Barrett, A. J. , Rawlings, N. D. , Woessner, J. F. , eds. ) Academic Press, , 555-557.
[Skelton 1968c] Skelton, G.S. Papaya proteinases. II. Effect of ascorbic acid on proteolytic activity (1968), Enzymologia, 35, 275-278.
[Sluyterman 1964a] Sluyterman, L.A.AE. Product inhibition of papain action (1964), Biochim. Biophys. Acta, 85, 316-321.
[Carty 1964] Carty, R.P.; Kirschenbaum, D.M. The papain-catalyzed synthesis of hippuryl anilide (1964), Biochim. Biophys. Acta, 85, 446-461.
[Yamamoto 1992] Yamamoto, A.; Tomoo, K.; Doi, M.; Ohishi, H.; Inoue, M.; Ishida, T.; Yamamoto, D.; Tsuboi, S.; Okamoto, H.; Okada, Y. Crystal structure of papain-succinyl-Gln-Val-Val-Ala-Ala-p-nitroanilide complex at 1.7-A resolution: noncovalent binding mode of a common sequence of endogenous thiol protease inhibitors (1992), Biochemistry, 31, 11305-11309.
[Yamamoto 1990] Yamamoto, D.; Ishida, T.; Inoue, M. A comparison between the binding modes of a substrate and inhibitor to papain as observed in complex crystal structures (1990), Biochem. Biophys. Res. Commun., 171, 711-716.
[Khouri 1991] Khouri, H.E.; Vernet, T.; Menard, R.; Parlati, F.; Laflamme, P.; Tessier, D.C.; Gour-Salin, B.; Thomas, D.Y.; Storer, A.C. Engineering of papain (1991), Biochemistry, 30, 8929-8936.
[Matsumoto 1994] Matsumoto, K.; Murata, M.; Sumiya, S.; Kitamura, K.; Ishida, T. Clarification of substrate specificity of papain by crystal analyses of complexes with covalent-type inhibitors (1994), Biochim. Biophys. Acta, 1208, 268-276.
[Kozak 1997] Kozak, M.; Kozian, E.; Gronka, Z.; Jaskolski, M. Crystallization and preliminary crystallographic studies of a new form of papain from Carica papaya (1997), Acta Biochim. Pol., 44, 601-606.
[Szabelski 2001a] Szabelski, M.; Stachowiak, K.; Wiczk, W. Influence of organic solvents on papain kinetics (2001), Acta Biochim. Pol., 48, 1197-1201.
[Szabelski 2001b] Szabelski, M.; Stachowiak, K.; Wiczk, W. Influence of Me2SO and incubation time on papain activity studied using fluorogenic substrates (2001), Acta Biochim. Pol., 48, 995-1002.
[Tseng 2000] Tseng, C.C.; Tseng, C.P.; Levine, M.J.; Bobek, L.A. Differential effect toward inhibition of papain and cathepsin C by recombinant human salivary cystatin SN and its variants produced by a baculovirus system (2000), Arch. Biochem. Biophys., 380, 133-140.
[Achilles 2000a] Achilles, K.; Schirmeister, T.; Otto, H.H. beta-Lactam derivatives as enzyme inhibitors: 1-peptidyl derivatives of 4-phenylazetidin-2-one as inhibitors of elastase and papain (2000), Arch. Pharm., 333, 243-253.
[Lowther 2002] Lowther, J.; Djurdjevic-Pahl, A.; Hewage, C.; Malthouse, J.P. A 13C-NMR study of the inhibition of papain by a dipeptide-glyoxal inhibitor (2002), Biochem. J., 366, 983-987.
[Theodorou 2001] Theodorou, L.G.; Lymperopoulos, K.; Bieth, J.G.; Papamichael, E.M. Insight into the catalysis of hydrolysis of four newly synthesized substrates by papain: a proton inventory study (2001), Biochemistry, 40, 3996-4004.
[Hwang 2002] Hwang, S.R.; Steineckert, B.; Toneff, T.; Bundey, R.; Logvinova, A.V.; Goldsmith, P.; Hook, V.Y. The novel serpin endopin 2 demonstrates cross-class inhibition of papain and elastase: localization of endopin 2 to regulated secretory vesicles of neuroendocrine chromaffin cells (2002), Biochemistry, 41, 10397-10405.
[Xian 2000] Xian, M.; Chen, X.; Liu, Z.; Wang, K.; Wang, P.G. Inhibition of papain by S-nitrosothiols. Formation of mixed disulfides (2000), J. Biol. Chem., 275, 20467-20473.
[Luo 2002] Luo, Q.; Mao, X.; Kong, L.; Huang, X.; Zou, H. High-performance affinity chromatography for characterization of human immunoglobulin G digestion with papain (2002), J. Chromatogr. B, 776, 139-147.
[Golan 2000] Golan, R.; Zehavi, U.; Naim, M.; Patchornik, A.; Smirnoff, P.; Herchman, M. Inhibition of Papaya latex papain by photosensitive inhibitors. 1-(4,5-dimethoxy-2-nitrophenyl)-2-nitroethene and 1,1-dicyano-2-(4,5-dimethoxy-2-nitrophenyl)-ethene (2000), J. Protein Chem., 19, 117-122.
[Kaul 2002] Kaul, P.; Sathish, H.A.; Prakash, V. Effect of metal ions on structure and activity of papain from Carica papaya (2002), Nahrung, 46, 2-6.
[Achilles 2000b] Achilles, K.; Schneider, M.; Schirmeister, T.; Otto, H.H. beta-Lactam derivatives as enzyme inhibitors: N-substituted derivatives of (S)-4-oxoazetidine-2-carboxylate as inhibitors of elastase and papain (2000), Pharmazie, 55, 798-802.
[Franco 2002] Franco, O.L.; Grossi de Sa, M.F.; Sales, M.P.; Mello, L.V.; Oliveira, A.S.; Rigden, D.J. Overlapping binding sites for trypsin and papain on a Kunitz-type proteinase inhibitor from Prosopis juliflora (2002), Proteins Struct. Funct. Genet., 49, 335-341.
[Gutierrez-Gonzalez 2006] Gutierrez-Gonzalez, L.H.; Rojo-Dominguez, A.; Cabrera-Gonzalez, N.E.; Perez-Montfort, R.; Padilla-Zuniga, A.J. Loosely packed papain prosegment displays inhibitory activity (2006), Arch. Biochem. Biophys., 446, 151-160.
[Bratkovic 2005] Bratkovic, T.; Lunder, M.; Popovic, T.; Kreft, S.; Turk, B.; Strukelj, B.; Urleb, U. Affinity selection to papain yields potent peptide inhibitors of cathepsins L, B, H, and K (2005), Biochem. Biophys. Res. Commun., 332, 897-903.
[Gul 2006] Gul, S.; Mellor, G.W.; Thomas, E.W.; Brocklehurst, K. Temperature-dependences of the kinetics of reactions of papain and actinidin with a series of reactivity probes differing in key molecular recognition features (2006), Biochem. J., 396, 17-21.
[Valente 2006] Valente, C.; Guedes, R.C.; Moreira, R.; Iley, J.; Gut, J.; Rosenthal, P.J. Dipeptide vinyl sultams: synthesis via the Wittig-Horner reaction and activity against papain, falcipain-2 and Plasmodium falciparum (2006), Bioorg. Med. Chem. Lett., 16, 4115-4119.
[Theppakorn 2004] Theppakorn, T.; Kanasawud, P.; Halling, P.J. Activity of immobilized papain dehydrated by n-propanol in low-water media (2004), Biotechnol. Lett., 26, 133-136.
[Lei 2004] Lei, H.; Wang, W.; Chen, L.; Li, X.; Yi, B.; Deng, L. The preparation and catalytically active characterization of papain immobilized on magnetic composite microspheres (2004), Enzyme Microb. Technol., 35, 15-21.
[Konno 2004] Konno, K.; Hirayama, C.; Nakamura, M.; Tateishi, K.; Tamura, Y.; Hattori, M.; Kohno, K. Papain protects papaya tress from herbivorous insects: role of cysteine proteases in latex (2004), Plant J., 37, 370-374.
[Alphey 2006] Alphey, M.S.; Hunter, W.N. High-resolution complex of papain with remnants of a cysteine protease inhibitor derived from Trypanosoma brucei (2006), Acta Crystallogr. Sect. F, F62, 504-508.
[Theodorou 2007] Theodorou, L.G.; Bieth, J.G.; Papamichael, E.M. The catalytic mode of cysteine proteinases of papain (C1) family (2007), Biores. Technol., 98, 1931-1939.
[Haquette 2007] Haquette, P.; Salmain, M.; Svedlung, K.; Martel, A.; Rudolf, B.; Zakrzewski, J.; Cordier, S.; Roisnel, T.; Fosse, C.; Jaouen, G. Cysteine-specific, covalent anchoring of transition organometallic complexes to the protein papain from Carica papaya (2007), ChemBioChem, 8, 224-231.
[Martinez 2007] Martinez, M.; Diaz-Mendoza, M.; Carrillo, L.; Diaz, I. Carboxy terminal extended phytocystatins are bifunctional inhibitors of papain and legumain cysteine proteinases (2007), FEBS Lett., 581, 2914-2918.
[Hatori 2007] Hatori, Y.; Majima, E.; Tsuda, T.; Toyoshima, C. Domain organization and movements in heavy metal ion pumps: papain digestion of CopA, a Cu+-transporting ATPase (2007), J. Biol. Chem., 282, 25213-25221.
[Sangeetha 2006] Sangeetha, K.; Abraham, T.E. Chemical modification of papain for use in alkaline medium (2006), J. Mol. Catal. B, 38, 171-177.
[Shabab 2008] Shabab, M.; Kulkarni, M.J.; Khan, M.I. Study of papain-cystatin interaction by intensity fading MALDI-TOF-MS (2008), Protein J., 27, 7-12.
[Diaz-Mochon 2009] Diaz-Mochon, J.J.; Planonth, S.; Bradley, M. From 10,000 to 1: Selective synthesis and enzymatic evaluation of fluorescence resonance energy transfer peptides as specific substrates for chymopapain (2009), Anal. Biochem., 384, 101-105.
[Redzynia 2009] Redzynia, I.; Ljunggren, A.; Bujacz, A.; Abrahamson, M.; Jaskolski, M.; Bujacz, G. Crystal structure of the parasite inhibitor chagasin in complex with papain allows identification of structural requirements for broad reactivity and specificity determinants for target proteases (2009), FEBS J., 276, 793-806.
[Choudhury 2009] Choudhury, D.; Roy, S.; Chakrabarti, C.; Biswas, S.; Dattagupta, J.K. Production and recovery of recombinant propapain with high yield (2009), Phytochemistry, 70, 465-472.
[Homaei 2010] Homaei, A.A.; Sajedi, R.H.; Sariri, R.; Seyfzadeh, S.; Stevanato, R. Cysteine enhances activity and stability of immobilized papain (2010), Amino Acids, 38, 937-942.
[Chen 2009a] Chen, C.X.; Jiang, B.; Branford-White, C.; Zhu, L.M. Enantioselective reductive amination of alpha-keto acids by papain-based semisynthetic enzyme (2009), Biochemistry (Moscow), 74, 36-40.
[Andrade 2010] Andrade, L.B.; Oliveira, A.S.; Ribeiro, J.K.; Kiyota, S.; Vasconcelos, I.M.; de Oliveira, J.T.; de Sales, M.P. Effects of a novel pathogenesis-related class 10 (PR-10) protein from Crotalaria pallida roots with papain inhibitory activity against root-knot nematode Meloidogyne incognita (2010), J. Agric. Food Chem., 58, 4145-4152.
[Rudolf 2009] Rudolf, B.; Salmain, M.; Martel, A.; Palusiak, M.; Zakrzewski, J. eta(1)-N-succinimidato complexes of iron, molybdenum and tungsten as reversible inhibitors of papain (2009), J. Inorg. Biochem., 103, 1162-1168.
[Oliveira 2009] Oliveira, A.S.; Migliolo, L.; Aquino, R.O.; Ribeiro, J.K.; Macedo, L.L.; Bemquerer, M.P.; Santos, E.A.; Kiyota, S.; de Sales, M.P. Two Kunitz-type inhibitors with activity against trypsin and papain from Pithecellobium dumosum seeds: purification, characterization, and activity towards pest insect digestive enzyme (2009), Protein Pept. Lett., 16, 1526-1532.
[Hu 2012] Hu, W.; Guan, Z.; Deng, X.; He, Y.H. Enzyme catalytic promiscuity: The papain-catalyzed Knoevenagel reaction (2012), Biochimie, 94, 656-661.
[Chu 2011] Chu, M.H.; Liu, K.L.; Wu, H.Y.; Yeh, K.W.; Cheng, Y.S. Crystal structure of tarocystatin-papain complex: implications for the inhibition property of group-2 phytocystatins (2011), Planta, 234, 243-254.
[Shokhen 2011] Shokhen, M.; Khazanov, N.; Albeck, A. The mechanism of papain inhibition by peptidyl aldehydes (2011), Proteins, 79, 975-985.
[Homaei 2014] Homaei, A.; Barkheh, H.; Sariri, R.; Stevanato, R. Immobilized papain on gold nanorods as heterogeneous biocatalysts (2014), Amino Acids, 46, 1649-1657.
[Kim 2012] Kim, C.J.; Lee, D.I.; Lee, C.H.; Ahn, I.S. A dityrosine-based substrate for a protease assay: application for the selective assessment of papain and chymopapain activity (2012), Anal. Chim. Acta, 723, 101-107.
[Chalabi 2014] Chalabi, M.; Khademi, F.; Yarani, R.; Mostafaie, A. Proteolytic activities of kiwifruit actinidin (Actinidia deliciosa cv. Hayward) on different fibrous and globular proteins: a comparative study of actinidin with papain (2014), Appl. Biochem. Biotechnol., 172, 4025-4037.
[Chou 2012] Chou, Y.W.; Cheng, S.C.; Lai, H.Y.; Chou, C.Y. Differential domain structure stability of the severe acute respiratory syndrome coronavirus papain-like protease (2012), Arch. Biochem. Biophys., 520, 74-80.
[Esti 2013] Esti, M.; Benucci, I.; Lombardelli, C.; Liburdi, K.; Garzillo, A. Papain from papaya (Carica papaya L.) fruit and latex: Preliminary characterization in alcoholic-acidic buffer for wine application (2013), Food Bioprod. Process., 91, 595-598.
[Alpay 2015] Alpay, P.; Uygun, D. Usage of immobilized papain for enzymatic hydrolysis of proteins (2015), J. Mol. Catal. B, 111, 56-63.
[Pan 2016] Pan, A.D.; Zeng, H.Y.; Foua, G.B.; Alain, C.; Li, Y.Q. Enzymolysis of chitosan by papain and its kinetics (2016), Carbohydr. Polym., 135, 199-206 .
[Homaei 2017] Homaei, A.; Samari, F. Investigation of activity and stability of papain by adsorption on multi-wall carbon nanotubes (2017), Int. J. Biol. Macromol., 105, 1630-1635 .
[Homaei 2015] Homaei, A. Enhanced activity and stability of papain immobilized on CNBr-activated sepharose (2015), Int. J. Biol. Macromol., 75, 373-377 .
[Liu 2015] Liu, X.; Zeng, H.; Liao, M.; Claude Alain Gohi, B.; Feng, B. Determination of the kinetics and influence of the mercury ion on papain catalytic activity (2015), RSC Adv., 5, 68906-68913 .